A KEGG ortholog group

Name of this ortholog: progestin and adipoQ receptor family member 4
KEGG ortholog K29104
Symbol: PAQR4

Genes in model organisms
  Drosophila melanogaster (fruit fly): CG33203
